Regulon: rex regulon
Species: Streptomyces coelicolor A3(2)
Database: Abasy Atlas
Regulator gene: SCO3320

Repressed targets (2):
- rex (SCO3320), redox-sensing transcriptional repressor Rex: strong evidence
- SCO3945, cytochrome oxidase subunit I: weak evidence

Targets with no stated sign (2):
- SCO3946, cytochrome oxidase subunit II: weak evidence
- SCO3947, ABC transporter: weak evidence
